MNXR113250: CTP:2-trans,6-trans-farnesol O-phosphotransferase

Reaction: CDP (MNXM1102191) + H(+) (MNXM1) + (2E,6E)-farnesyl phosphate (MNXM4974) = CTP (MNXM1103718) + (2E,6E)-farnesol (MNXM727075)
Mass and charge balanced.
Compounds:
- CDP (MNXM1102191; chebi:58069), C9H12N3O11P2, charge -3, SMILES NC1=NC(=O)N([C@@H]2O[C@H](COP(=O)([O-])OP(=O)([O-])[O-])[C@@H](O)[C@H]2O)C=C1
- H(+) (MNXM1; mnx:PROTON), H, charge 1, SMILES [H+]
- (2E,6E)-farnesyl phosphate (MNXM4974; chebi:88226), C15H25O4P, charge -2, SMILES CC(C)=CCC/C(C)=C/CC/C(C)=C/COP(=O)([O-])[O-]
- CTP (MNXM1103718; chebi:37563), C9H12N3O14P3, charge -4, SMILES NC1=NC(=O)N([C@@H]2O[C@H](COP(=O)([O-])OP(=O)([O-])OP(=O)([O-])[O-])[C@@H](O)[C@H]2O)C=C1
- (2E,6E)-farnesol (MNXM727075; chebi:16619), C15H26O, charge 0, SMILES CC(C)=CCC/C(C)=C/CC/C(C)=C/CO
EC numbers: 2.7.1.-; 2.7.1.216 (farnesol kinase)

The same reaction in each source database:
- KEGG R09849 (CTP:2-trans,6-trans-farnesol O-phosphotransferase): (2E,6E)-Farnesol + CTP <=> trans,trans-Farnesyl phosphate + CDP
- MetaCyc RXN-11625: CTP + (2E,6E)-farnesol => CDP + (2E,6E)-farnesyl phosphate + H+
- Rhea 51680: (2E,6E)-farnesol + CTP = (2E,6E)-farnesyl phosphate + CDP + H(+)
- ModelSEED rxn16690 (CTP:2-trans,6-trans-farnesol O-phosphotransferase; R09849): CTP + 2-trans,6-trans-Farnesol = H+ + CDP + trans,trans-Farnesyl phosphate
